MNXR114841: L-leucyl-tRNA(Leu):[protein] N-terminal L-aspartate leucyltransferase

Reaction: L-Leucyl-L-aspartyl-protein + a tRNALeu = L-Aspartyl-protein + L-Leucyl-tRNA
Not balanced or not checked.
EC numbers: 2.3.2.29 (aspartate/glutamate leucyltransferase)

The same reaction in each source database:
- KEGG R11548 (L-leucyl-tRNA(Leu):[protein] N-terminal L-aspartate leucyltransferase): L-Leucyl-tRNA + L-Aspartyl-protein <=> tRNA(Leu) + L-Leucyl-L-aspartyl-protein
